FOXC1 (forkhead box C1)
Homo sapiens, CollecTRI2

Regulator class: DNA-binding transcription factor
Content: signed links from curated resources and from text mining of abstracts (ExTRI2); counts in brackets are statements of an increase or a decrease

Activated targets (107):
- ABCG2 (ATP binding cassette subfamily G member 2 (JR blood group)): ExTRI2; PMID 30189871
- ACAN (aggrecan): ExTRI2; PMID 27799147
- ACKR3 (atypical chemokine receptor 3): ExTRI2; PMID 28287613
- ADAMTS5 (ADAM metallopeptidase with thrombospondin type 1 motif 5): ExTRI2 (2 up, 0 down); PMID 31837247
- AKT1 (AKT serine/threonine kinase 1): ExTRI2 (2 up, 0 down); PMID 29328384, 27533251
- ALX4 (ALX homeobox 4): ExTRI2, GEREDB; PMID 14512019
- AQP5 (aquaporin 5): ExTRI2; PMID 28649419
- ATOH1 (atonal bHLH transcription factor 1): ExTRI2; PMID 19668217
- ATP2A2 (ATPase sarcoplasmic/endoplasmic reticulum Ca2+ transporting 2): ExTRI2; PMID 7207436
- BARX2 (BARX homeobox 2): ExTRI2; PMID 28649419
- BCL2L11 (BCL2 like 11): ExTRI2 (2 up, 0 down); PMID 22528667, 20880961
- BMP1 (bone morphogenetic protein 1): ExTRI2; PMID 29552326
- BMP5 (bone morphogenetic protein 5): ExTRI2; PMID 30894517
- CCL2 (C-C motif chemokine ligand 2): ExTRI2 (2 up, 0 down); PMID 26065367
- CCNB1 (cyclin B1): ExTRI2; PMID 30233683
- CCND1 (cyclin D1): ExTRI2 (4 up, 0 down); PMID 30233683, 27648121, 32373221, 35733095
- CD44 (CD44 molecule (IN blood group)): ExTRI2; PMID 35733095
- CDH2 (cadherin 2): ExTRI2 (3 up, 0 down); PMID 26461269, 34427817
- CMIP (c-Maf inducing protein): ExTRI2; PMID 32514244
- COL2A1 (collagen type II alpha 1 chain): ExTRI2; PMID 27799147
- CTNNB1 (catenin beta 1): ExTRI2 (9 up, 0 down); PMID 30189871, 31837247, 34427817, 32373221, 34461284
- CXCL12 (C-X-C motif chemokine ligand 12): ExTRI2, CytReg (7 up, 2 down); PMID 22248045, 29552326, 24590069, 37154714, 26049754, 37306827, 28335041
- CXCR1 (C-X-C motif chemokine receptor 1): ExTRI2 (2 up, 0 down); PMID 26065367
- CXCR4 (C-X-C motif chemokine receptor 4): ExTRI2, GEREDB, NTNU Curated (6 up, 0 down); PMID 18187037, 30290049
- DKK2 (dickkopf Wnt signaling pathway inhibitor 2): ExTRI2; PMID 28253399
- DLL4 (delta like canonical Notch ligand 4): ExTRI2, GEREDB, NTNU Curated (5 up, 0 down); PMID 18545664, 16678147, 20238301
- DNMT3B (DNA methyltransferase 3 beta): ExTRI2 (2 up, 0 down); PMID 33522955, 37306827
- ELAVL1 (ELAV like RNA binding protein 1): ExTRI2 (3 up, 0 down); PMID 33568052, 35971076
- ENG (endoglin): ExTRI2; PMID 30003742
- FGF19 (fibroblast growth factor 19): ExTRI2, TRRUST, GEREDB, NTNU Curated (3 up, 0 down); PMID 17000708, 34982020, 29552326
- FGFR1 (fibroblast growth factor receptor 1): ExTRI2; PMID 28684636
- FGFR4 (fibroblast growth factor receptor 4): ExTRI2 (2 up, 0 down); PMID 29884889
- FN1 (fibronectin 1): ExTRI2, NTNU Curated (8 up, 0 down); PMID 18508967, 26461269, 29847662, 32373221, 31837247
- FOXO1 (forkhead box O1): ExTRI2, TRRUST, GOA, NTNU Curated (2 up, 0 down); PMID 17993506, 21837767
- FSD1L (fibronectin type III and SPRY domain containing 1 like): ExTRI2; PMID 27895772
- GDF7 (growth differentiation factor 7): ExTRI2; PMID 33461605
- GLI2 (GLI family zinc finger 2): ExTRI2 (2 up, 0 down); PMID 29552326, 27314088
- GPX8 (glutathione peroxidase 8 (putative)): ExTRI2; PMID 33317536
- HDAC1 (histone deacetylase 1): ExTRI2; PMID 35504885
- HES5 (hes family bHLH transcription factor 5): ExTRI2; PMID 11562355
- HEY2 (hes related family bHLH transcription factor with YRPW motif 2): ExTRI2, GEREDB, NTNU Curated (4 up, 0 down); PMID 18545664
- HOTAIR (HOX transcript antisense RNA): ExTRI2 (3 up, 0 down); PMID 27895772
- IGF1 (insulin like growth factor 1): ExTRI2; PMID 35733095
- IPO7 (importin 7): ExTRI2; PMID 25043849
- IRAK3 (interleukin 1 receptor associated kinase 3): ExTRI2; PMID 29803789
- IRF1 (interferon regulatory factor 1): ExTRI2; PMID 33414365
- ITGA7 (integrin subunit alpha 7): ExTRI2 (2 up, 0 down); PMID 29884889
- ITPR1 (inositol 1,4,5-trisphosphate receptor type 1): ExTRI2; PMID 7207436
- KITLG (KIT ligand): ExTRI2 (2 up, 0 down); PMID 29552326, 26049754
- KRT15 (keratin 15): ExTRI2; PMID 28649419
- L1CAM (L1 cell adhesion molecule): ExTRI2; PMID 38183514
- LEFTY2 (left-right determination factor 2): ExTRI2; PMID 33530637
- LINC00301 (long independently transcribed non-coding RNA 301): ExTRI2; PMID 32878637
- LINC01123 (long independently transcribed non-coding RNA 1123): ExTRI2 (3 up, 0 down); PMID 32514244
- LOX (lysyl oxidase): ExTRI2; PMID 31597217
- MESP1 (mesoderm posterior bHLH transcription factor 1): ExTRI2; PMID 11562355
- MESP2 (mesoderm posterior bHLH transcription factor 2): ExTRI2; PMID 11562355
- MIR31 (microRNA 31): ExTRI2; PMID 31623173
- MKI67 (marker of proliferation Ki-67): ExTRI2; PMID 27685901
- MMP10 (matrix metallopeptidase 10): ExTRI2, SIGNOR (3 up, 0 down); PMID 31650548
- MMP2 (matrix metallopeptidase 2): ExTRI2; PMID 30233683
- MMP3 (matrix metallopeptidase 3): ExTRI2 (4 up, 0 down); PMID 32373221, 31837247
- MMP7 (matrix metallopeptidase 7): ExTRI2, NTNU Curated (10 up, 0 down); PMID 22645147, 29552326, 29249801, 24889262
- MMP9 (matrix metallopeptidase 9): ExTRI2 (2 up, 0 down); PMID 34427817, 30233683
- MST1R (macrophage stimulating 1 receptor): ExTRI2 (3 up, 0 down); PMID 29552326, 27533251
- MSX1 (msh homeobox 1): ExTRI2 (2 up, 1 down); PMID 29552326, 24237447, 24844359, 25043849
- MSX2 (msh homeobox 2): ExTRI2, GEREDB, NTNU Curated (8 up, 1 down); PMID 14512019, 15906377, 23145080, 23344708
- MYC (MYC proto-oncogene, bHLH transcription factor): ExTRI2 (4 up, 0 down); PMID 29328384, 33987183, 32398735, 32373221
- MYH7 (myosin heavy chain 7): ExTRI2; PMID 29552326, 26824887
- NEDD9 (neural precursor cell expressed, developmentally down-regulated 9): ExTRI2, NTNU Curated (3 up, 0 down); PMID 22911555, 29552326
- NFATC1 (nuclear factor of activated T cells 1): ExTRI2; PMID 29552326
- NFKBIA (NFKB inhibitor alpha): ExTRI2; PMID 35103290
- NODAL (nodal growth differentiation factor): ExTRI2; PMID 33530637
- NOTCH1 (notch receptor 1): ExTRI2, NTNU Curated (3 up, 0 down); PMID 16678147, 11562355
- NR1H3 (nuclear receptor subfamily 1 group H member 3): ExTRI2; PMID 36950018
- OCLN (occludin): ExTRI2; PMID 28287613
- PAX6 (paired box 6): ExTRI2; PMID 33414365
- PDGFD (platelet derived growth factor D): ExTRI2 (2 up, 0 down); PMID 36747745, 36792607
- PECAM1 (platelet and endothelial cell adhesion molecule 1): ExTRI2; PMID 30003742
- PHEX (phosphate regulating endopeptidase X-linked): ExTRI2; PMID 37162896
- PIN1 (peptidylprolyl cis/trans isomerase, NIMA-interacting 1): ExTRI2; PMID 22249250
- PITX2 (paired like homeodomain 2): ExTRI2; PMID 24472616, 28253399
- POU5F1 (POU class 5 homeobox 1): ExTRI2; PMID 30189871
- PROM1 (prominin 1): ExTRI2; PMID 34334155
- PROX1 (prospero homeobox 1): ExTRI2; PMID 37693499
- PTGER3 (prostaglandin E receptor 3): ExTRI2 (2 up, 0 down); PMID 29847662
- PTHLH (parathyroid hormone like hormone): ExTRI2; PMID 25808752
- RAB3GAP1 (RAB3 GTPase activating protein catalytic subunit 1): ExTRI2; PMID 28575017
- RAB3GAP2 (RAB3 GTPase activating non-catalytic protein subunit 2): ExTRI2; PMID 28575017
- RUNX1 (RUNX family transcription factor 1): ExTRI2; PMID 35551452
- SATB2 (SATB homeobox 2): ExTRI2; PMID 31089719
- SERPINE1 (serpin family E member 1): ExTRI2; PMID 19608644
- SFRP1 (secreted frizzled related protein 1): ExTRI2 (2 up, 0 down); PMID 33965401
- SNAI1 (snail family transcriptional repressor 1): ExTRI2, NTNU Curated (4 up, 0 down); PMID 22911555, 29552326, 28810526
- SOX13 (SRY-box transcription factor 13): ExTRI2, SIGNOR (3 up, 0 down); PMID 31650548
- SOX2 (SRY-box transcription factor 2): ExTRI2 (2 up, 0 down); PMID 34334155, 30189871
- SOX4 (SRY-box transcription factor 4): ExTRI2, SIGNOR (3 up, 0 down); PMID 31650548
- SPP1 (secreted phosphoprotein 1): ExTRI2; PMID 35733095
- STIP1 (stress induced phosphoprotein 1): ExTRI2; PMID 31588228
- TBX1 (T-box transcription factor 1): ExTRI2; PMID 26824887, 12533514
- TFAM (transcription factor A, mitochondrial): NTNU Curated; PMID 21784897
- TJP1 (tight junction protein 1): ExTRI2; PMID 28287613
- TLR2 (toll like receptor 2): ExTRI2; PMID 35733095
- TRIM22 (tripartite motif containing 22): ExTRI2 (2 up, 0 down); PMID 35946462
- VIM (vimentin): ExTRI2 (3 up, 0 down); PMID 26461269, 34427817
- WNT5A (Wnt family member 5A): ExTRI2 (3 up, 0 down); PMID 29249801
- ZEB2 (zinc finger E-box binding homeobox 2): ExTRI2; PMID 28861321

Repressed targets (35):
- BAX (BCL2 associated X, apoptosis regulator): ExTRI2 (0 up, 2 down); PMID 34982020, 35548824
- BCL2 (BCL2 apoptosis regulator): ExTRI2; PMID 35548824
- CASP3 (caspase 3): ExTRI2; PMID 34982020
- CASP9 (caspase 9): ExTRI2; PMID 34982020
- CDH1 (cadherin 1): ExTRI2, NTNU Curated (0 up, 4 down); PMID 22911555, 34427817, 28861321, 25322595
- CXCL1 (C-X-C motif chemokine ligand 1): ExTRI2; PMID 22120723
- DKK1 (dickkopf Wnt signaling pathway inhibitor 1): ExTRI2 (0 up, 2 down); PMID 33987183
- DMP1 (dentin matrix acidic phosphoprotein 1): ExTRI2; PMID 30277823
- DSPP (dentin sialophosphoprotein): ExTRI2; PMID 30277823
- ESR1 (estrogen receptor 1): ExTRI2 (0 up, 4 down); PMID 27041579, 28028927
- FBP1 (fructose-bisphosphatase 1): ExTRI2 (0 up, 2 down); PMID 30171256
- FOXC2 (forkhead box C2): ExTRI2; PMID 22120723
- GALNT4 (polypeptide N-acetylgalactosaminyltransferase 4): ExTRI2; PMID 16759280
- GDNF (glial cell derived neurotrophic factor): ExTRI2; PMID 10704385, 14673635
- ID1 (inhibitor of DNA binding 1): ExTRI2 (0 up, 2 down); PMID 31916318
- IHH (Indian hedgehog signaling molecule): ExTRI2; PMID 37162896
- IL1B (interleukin 1 beta): ExTRI2; PMID 38107056
- IRS1 (insulin receptor substrate 1): ExTRI2; PMID 28028927
- KLF10 (KLF transcription factor 10): ExTRI2; PMID 35504885
- KLF2 (KLF transcription factor 2): ExTRI2; PMID 34551306
- KLF4 (KLF transcription factor 4): ExTRI2 (1 up, 1 down); PMID 29552326, 27907090
- LINC00242 (long independently transcribed non-coding RNA 242): ExTRI2; PMID 32587479
- MAPK1 (mitogen-activated protein kinase 1): ExTRI2; PMID 27214551
- MMP13 (matrix metallopeptidase 13): ExTRI2 (2 up, 1 down); PMID 27799147, 31837247
- NANOG (Nanog homeobox): ExTRI2 (1 up, 6 down); PMID 33668324, 30189871
- PGR (progesterone receptor): ExTRI2; PMID 28028927
- RSPO3 (R-spondin 3): ExTRI2; PMID 37154714
- RUNX2 (RUNX family transcription factor 2): ExTRI2 (1 up, 1 down); PMID 32431614, 30277823, 23145080, 37754840
- SNAP25 (synaptosome associated protein 25): ExTRI2; PMID 28575017
- STAT1 (signal transducer and activator of transcription 1): ExTRI2; PMID 16759280
- TSC22D1 (TSC22 domain family member 1): ExTRI2 (0 up, 3 down); PMID 16759280, 24472616
- TWIST1 (twist family bHLH transcription factor 1): ExTRI2; PMID 15906377
- U2AF2 (U2 small nuclear RNA auxiliary factor 2): ExTRI2; PMID 34709743
- XBP1 (X-box binding protein 1): ExTRI2; PMID 28028927
- ZHX2 (zinc fingers and homeoboxes 2): ExTRI2; PMID 25043849

Targets with no sign in the literature, given a positive sign by the database's default rules (33):
- ABCB1 (ATP binding cassette subfamily B member 1): ExTRI2; PMID 35406487
- ANKRD36B (ankyrin repeat domain 36B): ExTRI2; PMID 3756874
- BMP7 (bone morphogenetic protein 7): ExTRI2; PMID 15505035
- BSG (basigin (Ok blood group)): ExTRI2; PMID 29560120
- CCN2 (cellular communication network factor 2): NTNU Curated; PMID 18508967
- CLOCK (clock circadian regulator): ExTRI2; PMID 23541832
- CTH (cystathionine gamma-lyase): ExTRI2; PMID 33522955
- DANCR (differentiation antagonizing non-protein coding RNA): ExTRI2; PMID 35066769
- DLL1 (delta like canonical Notch ligand 1): ExTRI2, GEREDB; PMID 11562355
- EFNB2 (ephrin B2): ExTRI2; PMID 11562355
- ELAVL2 (ELAV like RNA binding protein 2): ExTRI2; PMID 37848007
- FOXCUT (FOXC1 upstream transcript): ExTRI2; PMID 35066769
- GRHL3 (grainyhead like transcription factor 3): ExTRI2; PMID 27907090
- HSPA6 (heat shock protein family A (Hsp70) member 6): ExTRI2; PMID 24556684
- ID3 (inhibitor of DNA binding 3): ExTRI2; PMID 35406487
- ISL1 (ISL LIM homeobox 1): ExTRI2; PMID 26824887
- ITGB1 (integrin subunit beta 1): ExTRI2; PMID 23541832
- LATS2 (large tumor suppressor kinase 2): ExTRI2; PMID 31623173
- LFNG (LFNG O-fucosylpeptide 3-beta-N-acetylglucosaminyltransferase): ExTRI2; PMID 11562355
- MEIS2 (Meis homeobox 2): ExTRI2; PMID 23541832
- MIR204 (microRNA 204): ExTRI2; PMID 23541832
- MYOC (myocilin): ExTRI2; PMID 28575017
- NKX2-5 (NK2 homeobox 5): ExTRI2; PMID 32631953, 26824887
- NOG (noggin): ExTRI2; PMID 15906377
- PLEKHG5 (pleckstrin homology and RhoGEF domain containing G5): ExTRI2; PMID 23541832
- PRKAA1 (protein kinase AMP-activated catalytic subunit alpha 1): ExTRI2; PMID 34982020
- PTGER1 (prostaglandin E receptor 1): ExTRI2; PMID 29847662
- SMAD2 (SMAD family member 2): ExTRI2; PMID 15505035
- SNAI2 (snail family transcriptional repressor 2): ExTRI2; PMID 24472616
- TGFB1 (transforming growth factor beta 1): ExTRI2, GEREDB; PMID 16759280, 15505035
- TRIP6 (thyroid hormone receptor interactor 6): ExTRI2; PMID 32046874
- TRPV4 (transient receptor potential cation channel subfamily V member 4): ExTRI2; PMID 33131246
- WNT6 (Wnt family member 6): ExTRI2; PMID 15505035
